Organisms with evidence: Shewanella oneidensis MR-1, Campylobacter jejuni, Salmonella enterica subsp. enterica serovar Typhimurium str. LT2
Source: MetaCyc

Reactions in order:
1. 2 H+ [out] + tetrathionate [out] + a reduced unknown electron carrier <=> 2 thiosulfate [out] + 2 H+ + an oxidized unknown electron carrier (EC 1.21.99.M4)
   enzyme: tetrathionate reductase [Shewanella oneidensis], encoded by otr (Q8E9W8); cofactors: heme b; located in periplasm (sensu Gram-negative Bacteria)
   enzyme: tetrathionate reductase [Campylobacter jejuni], encoded by tsdA (A0A1L7J159); cofactors: heme c
   enzyme: tetrathionate reductase [Salmonella enterica], encoded by ttrA (STM1383) + ttrB (STM1385) + ttrC (STM1384); cofactors: bis(guanylyl molybdopterin) cofactor; activated by a [4Fe-4S] iron-sulfur cluster (allosteric)

Genes (5): otr, tsdA, ttrA, ttrB, ttrC

This is the pathway tetrathionate reduction I (to thiosulfate)

Identifier: PWY-5358
Pathway class: Electron Transfer Chains; Tetrathionate Reduction
Expected taxonomic range: Bacteria
